Colforsin (part 2 of 2)
Mus musculus, Comparative Toxicogenomics Database, MeSH D005576

- [AM 1241 binds to and results in increased activity of CNR2 protein] inhibits the reaction [[Colforsin results in increased activation of adenylate cyclase activity] which results in increased abundance of Cyclic AMP], in HEK293 Cells (PMID 27194477)
- [caryophyllene binds to and results in increased activity of CNR2 protein] inhibits the reaction [Colforsin results in increased activation of adenylate cyclase activity], in HEK293 Cells (PMID 27194477)
- [caryophyllene binds to and results in increased activity of CNR2 protein] inhibits the reaction [[Colforsin results in increased activation of adenylate cyclase activity] which results in increased abundance of Cyclic AMP], in HEK293 Cells (PMID 27194477)
- [Dronabinol binds to and results in increased activity of CNR2 protein] inhibits the reaction [Colforsin results in increased activation of adenylate cyclase activity], in HEK293 Cells (PMID 27194477)
- [Dronabinol binds to and results in increased activity of CNR2 protein] inhibits the reaction [[Colforsin results in increased activation of adenylate cyclase activity] which results in increased abundance of Cyclic AMP], in HEK293 Cells (PMID 27194477)
- [glyceryl 2-arachidonate binds to and results in increased activity of CNR2 protein] inhibits the reaction [Colforsin results in increased activation of adenylate cyclase activity], in HEK293 Cells (PMID 27194477)
- [glyceryl 2-arachidonate binds to and results in increased activity of CNR2 protein] inhibits the reaction [[Colforsin results in increased activation of adenylate cyclase activity] which results in increased abundance of Cyclic AMP], in HEK293 Cells (PMID 27194477)
- [GW833972A binds to and results in increased activity of CNR2 protein] inhibits the reaction [Colforsin results in increased activation of adenylate cyclase activity], in HEK293 Cells (PMID 27194477)
- [GW833972A binds to and results in increased activity of CNR2 protein] inhibits the reaction [[Colforsin results in increased activation of adenylate cyclase activity] which results in increased abundance of Cyclic AMP], in HEK293 Cells (PMID 27194477)
- [HU 308 binds to and results in increased activity of CNR2 protein] inhibits the reaction [Colforsin results in increased activation of adenylate cyclase activity], in HEK293 Cells (PMID 27194477)
- [HU 308 binds to and results in increased activity of CNR2 protein] inhibits the reaction [[Colforsin results in increased activation of adenylate cyclase activity] which results in increased abundance of Cyclic AMP], in HEK293 Cells (PMID 27194477)
- [iodopravadoline binds to and results in decreased activity of CNR2 protein] promotes the reaction [Colforsin results in increased activation of adenylate cyclase activity], in HEK293 Cells (PMID 27194477)
- [iodopravadoline binds to and results in decreased activity of CNR2 protein] promotes the reaction [[Colforsin results in increased activation of adenylate cyclase activity] which results in increased abundance of Cyclic AMP], in HEK293 Cells (PMID 27194477)
- [JHW 015 binds to and results in increased activity of CNR2 protein] inhibits the reaction [Colforsin results in increased activation of adenylate cyclase activity], in HEK293 Cells (PMID 27194477)
- [JHW 015 binds to and results in increased activity of CNR2 protein] inhibits the reaction [[Colforsin results in increased activation of adenylate cyclase activity] which results in increased abundance of Cyclic AMP], in HEK293 Cells (PMID 27194477)
- [JTE 907 binds to and results in decreased activity of CNR2 protein] promotes the reaction [Colforsin results in increased activation of adenylate cyclase activity], in HEK293 Cells (PMID 27194477)
- [JTE 907 binds to and results in decreased activity of CNR2 protein] promotes the reaction [[Colforsin results in increased activation of adenylate cyclase activity] which results in increased abundance of Cyclic AMP], in HEK293 Cells (PMID 27194477)
- [KM-233 binds to and results in increased activity of CNR2 protein] inhibits the reaction [Colforsin results in increased activation of adenylate cyclase activity], in HEK293 Cells (PMID 27194477)
- [KM-233 binds to and results in increased activity of CNR2 protein] inhibits the reaction [[Colforsin results in increased activation of adenylate cyclase activity] which results in increased abundance of Cyclic AMP], in HEK293 Cells (PMID 27194477)
- [methanandamide binds to and results in increased activity of CNR2 protein] inhibits the reaction [Colforsin results in increased activation of adenylate cyclase activity], in HEK293 Cells (PMID 27194477)
- [methanandamide binds to and results in increased activity of CNR2 protein] inhibits the reaction [[Colforsin results in increased activation of adenylate cyclase activity] which results in increased abundance of Cyclic AMP], in HEK293 Cells (PMID 27194477)
- [N-(adamantan-1-yl)-1-(5-fluoropentyl)-1H-indole-3-carboxamide binds to and results in increased activity of CNR2 protein] inhibits the reaction [Colforsin results in increased activation of adenylate cyclase activity], in HEK293 Cells (PMID 27194477)
- [N-(adamantan-1-yl)-1-(5-fluoropentyl)-1H-indole-3-carboxamide binds to and results in increased activity of CNR2 protein] inhibits the reaction [[Colforsin results in increased activation of adenylate cyclase activity] which results in increased abundance of Cyclic AMP], in HEK293 Cells (PMID 27194477)
- [N-(piperidin-1-yl)-1-(2,4-dichlorophenyl)-1,4-dihydro-6-methylindeno(1,2-c)pyrazole-3-carboxamide binds to and results in increased activity of CNR2 protein] inhibits the reaction [Colforsin results in increased activation of adenylate cyclase activity], in HEK293 Cells (PMID 27194477)
- [N-(piperidin-1-yl)-1-(2,4-dichlorophenyl)-1,4-dihydro-6-methylindeno(1,2-c)pyrazole-3-carboxamide binds to and results in increased activity of CNR2 protein] inhibits the reaction [[Colforsin results in increased activation of adenylate cyclase activity] which results in increased abundance of Cyclic AMP], in HEK293 Cells (PMID 27194477)
- Pertussis Toxin inhibits the reaction [3-(2-hydroxy-4-(1,1-dimethylheptyl)phenyl)-4-(3-hydroxypropyl)cyclohexanol inhibits the reaction [Colforsin results in increased activation of adenylate cyclase activity]], in HEK293 Cells (PMID 27194477)
- Pertussis Toxin inhibits the reaction [3-(2-hydroxy-4-(1,1-dimethylheptyl)phenyl)-4-(3-hydroxypropyl)cyclohexanol inhibits the reaction [[Colforsin results in increased activation of adenylate cyclase activity] which results in increased abundance of Cyclic AMP]], in HEK293 Cells (PMID 27194477)
- [SR 144528 binds to and results in decreased activity of CNR2 protein] promotes the reaction [Colforsin results in increased activation of adenylate cyclase activity], in HEK293 Cells (PMID 27194477)
- [SR 144528 binds to and results in decreased activity of CNR2 protein] promotes the reaction [[Colforsin results in increased activation of adenylate cyclase activity] which results in increased abundance of Cyclic AMP], in HEK293 Cells (PMID 27194477)
- Colforsin results in decreased apoptotic process, in Eosinophils (PMID 15618457)
- Atrazine promotes the reaction [Colforsin results in increased cAMP biosynthetic process], in Leydig Cells, Cell Line (PMID 26377646)
- Colforsin results in increased cAMP biosynthetic process, in Leydig Cells, Cell Line (PMID 26377646)
- Colforsin results in increased cAMP biosynthetic process, in Kidney, Epithelial Cells, Cell Line (PMID 12582005)
- Colforsin results in increased cAMP biosynthetic process, in Vomeronasal Organ (PMID 9243606)
- Colforsin results in increased cAMP biosynthetic process, in Testis, Leydig Cells, Cell Line, Tumor (PMID 31132478)
- [Colforsin results in increased cAMP biosynthetic process] which results in increased abundance of Cyclic AMP, in Kidney, Epithelial Cells, Cell Line (PMID 12582005)
- 1,1-dimethylbutyl-1-deoxy-Delta(9)-THC inhibits the reaction [[Colforsin affects cAMP metabolic process] which results in increased abundance of Cyclic AMP], in Brain, Microglia, Cells, Cultured (PMID 30620895)
- 3-(1,1-dimethyl-heptyl)-1-hydroxy-9-methoxy-benzo(c)chromen-6-one inhibits the reaction [[[CNR2 protein affects the susceptibility to Colforsin] which affects cAMP metabolic process] which results in increased abundance of Cyclic AMP], in HEK293 Cells (PMID 30504240)
- 3-(2-hydroxy-4-(1,1-dimethylheptyl)phenyl)-4-(3-hydroxypropyl)cyclohexanol inhibits the reaction [[[CNR2 protein affects the susceptibility to Colforsin] which affects cAMP metabolic process] which results in increased abundance of Cyclic AMP], in HEK293 Cells (PMID 30504240)
- (3R)-((2,3-dihydro-5-methyl-3-((4-morpholinyl)methyl)pyrrolo-(1,2,3-de)-1,4-benzoxazin-6-yl)(1-naphthalenyl))methanone inhibits the reaction [[Colforsin affects cAMP metabolic process] which results in increased abundance of Cyclic AMP], in Trigeminal Ganglion, Cells, Cultured (PMID 30633953)
- AM 251 inhibits the reaction [anandamide inhibits the reaction [[Colforsin affects cAMP metabolic process] which results in increased abundance of Cyclic AMP]], in Trigeminal Ganglion, Cells, Cultured (PMID 30633953)
- anandamide inhibits the reaction [[Colforsin affects cAMP metabolic process] which results in increased abundance of Cyclic AMP], in Trigeminal Ganglion, Cells, Cultured (PMID 30633953)
- caryophyllene inhibits the reaction [[Colforsin affects cAMP metabolic process] which results in increased abundance of Cyclic AMP], in Brain, Microglia, Cells, Cultured (PMID 30620895)
- [CNR2 protein affects the susceptibility to Colforsin] which affects cAMP metabolic process, in HEK293 Cells (PMID 30504240)
- [[CNR2 protein affects the susceptibility to Colforsin] which affects cAMP metabolic process] which results in increased abundance of Cyclic AMP, in HEK293 Cells (PMID 30504240)
- Colforsin affects cAMP metabolic process, in Brain, Microglia, Cells, Cultured (PMID 30620895)
- Colforsin affects cAMP metabolic process, in Trigeminal Ganglion, Cells, Cultured (PMID 30633953)
- [Colforsin affects cAMP metabolic process] which results in increased abundance of Cyclic AMP, in Brain, Microglia, Cells, Cultured (PMID 30620895)
- [Colforsin affects cAMP metabolic process] which results in increased abundance of Cyclic AMP, in Trigeminal Ganglion, Cells, Cultured (PMID 30633953)
- iodopravadoline inhibits the reaction [1,1-dimethylbutyl-1-deoxy-Delta(9)-THC inhibits the reaction [[Colforsin affects cAMP metabolic process] which results in increased abundance of Cyclic AMP]], in Brain, Microglia, Cells, Cultured (PMID 30620895)
- iodopravadoline inhibits the reaction [caryophyllene inhibits the reaction [[Colforsin affects cAMP metabolic process] which results in increased abundance of Cyclic AMP]], in Brain, Microglia, Cells, Cultured (PMID 30620895)
- Pertussis Toxin inhibits the reaction [3-(1,1-dimethyl-heptyl)-1-hydroxy-9-methoxy-benzo(c)chromen-6-one inhibits the reaction [[[CNR2 protein affects the susceptibility to Colforsin] which affects cAMP metabolic process] which results in increased abundance of Cyclic AMP]], in HEK293 Cells (PMID 30504240)
- Pertussis Toxin inhibits the reaction [3-(2-hydroxy-4-(1,1-dimethylheptyl)phenyl)-4-(3-hydroxypropyl)cyclohexanol inhibits the reaction [[[CNR2 protein affects the susceptibility to Colforsin] which affects cAMP metabolic process] which results in increased abundance of Cyclic AMP]], in HEK293 Cells (PMID 30504240)
- Colforsin inhibits the reaction [Dexamethasone results in increased cell death], in Pancreas, Cells, Cultured (PMID 16644695)
- Colforsin inhibits the reaction [Dexamethasone results in increased cell death], in Pancreas, Cell Line (PMID 16644695)
- Colforsin affects cellular calcium ion homeostasis, in Hypothalamus, Neurons, Intracellular Space (PMID 28877214)
- [Colforsin affects cellular calcium ion homeostasis] which results in increased abundance of Calcium, in Hypothalamus, Neurons, Intracellular Space (PMID 28877214)
- dorsomorphin inhibits the reaction [[Colforsin affects cellular calcium ion homeostasis] which results in increased abundance of Calcium], in Hypothalamus, Neurons, Intracellular Space (PMID 28877214)
- Colforsin promotes the reaction [[Nimodipine results in increased activity of CFTR protein] which results in increased chloride transmembrane transport], in Colon, Intestinal Mucosa (PMID 33872679)
- 3-((3-trifluoromethyl)phenyl)-5-((3-carboxyphenyl)methylene)-2-thioxo-4-thiazolidinone inhibits the reaction [Colforsin promotes the reaction [Resveratrol results in increased chloride transport]], in Nose, Epithelial Cells (PMID 25946147)
- 3-((3-trifluoromethyl)phenyl)-5-((3-carboxyphenyl)methylene)-2-thioxo-4-thiazolidinone inhibits the reaction [Colforsin results in increased chloride transport], in Nose, Epithelial Cells (PMID 25946147)
- Colforsin promotes the reaction [Resveratrol results in increased chloride transport], in Nose, Epithelial Cells (PMID 25946147)
- Colforsin results in increased chloride transport, in Nose, Epithelial Cells (PMID 25946147)
- Oxygen deficiency affects the reaction [3-((3-trifluoromethyl)phenyl)-5-((3-carboxyphenyl)methylene)-2-thioxo-4-thiazolidinone inhibits the reaction [Colforsin results in increased chloride transport]], in Nose, Epithelial Cells (PMID 25946147)
- Oxygen deficiency inhibits the reaction [Colforsin results in increased chloride transport], in Nose, Epithelial Cells (PMID 25946147)
- Resveratrol affects the reaction [Colforsin results in increased chloride transport], in Nose, Epithelial Cells (PMID 25946147)
- Colforsin promotes the reaction [INS protein results in increased establishment of protein localization to plasma membrane], in 3T3-L1 Cells (PMID 30591588)
- Colforsin promotes the reaction [[INS protein results in increased establishment of protein localization to plasma membrane] which affects the localization of SLC2A4 protein], in 3T3-L1 Cells (PMID 30591588)
- 2-(2-amino-3-methoxyphenyl)-4H-1-benzopyran-4-one promotes the reaction [[Colforsin affects melanin biosynthetic process] which results in increased abundance of Melanins], in Melanocytes, Cell Line, Tumor (PMID 28849034)
- Colforsin affects melanin biosynthetic process, in Melanocytes, Cell Line, Tumor (PMID 28849034)
- [Colforsin affects melanin biosynthetic process] which results in increased abundance of Melanins, in Melanocytes, Cell Line, Tumor (PMID 28849034)
- [Wortmannin co-treated with 2-(4-morpholinyl)-8-phenyl-4H-1-benzopyran-4-one] promotes the reaction [[Colforsin affects melanin biosynthetic process] which results in increased abundance of Melanins], in Melanocytes, Cell Line, Tumor (PMID 28849034)
- Colforsin results in increased membrane hyperpolarization, in Nose, Epithelium (PMID 25946147)
- Colforsin inhibits the reaction [Hemin results in increased positive regulation of cell death], in Cerebral Cortex, Neurons, Cells, Cultured (PMID 25451967)
- alisol B inhibits the reaction [[Colforsin co-treated with 1-Methyl-3-isobutylxanthine] results in increased positive regulation of melanin biosynthetic process], in Cell Line, Tumor (PMID 28051915)
- [Colforsin co-treated with 1-Methyl-3-isobutylxanthine] results in increased positive regulation of melanin biosynthetic process, in Cell Line, Tumor (PMID 28051915)
- [Colforsin results in increased positive regulation of melanin biosynthetic process] which results in increased abundance of Melanins, in Cell Line, Tumor (PMID 38164184)
- yakuchinone-A inhibits the reaction [[Colforsin results in increased positive regulation of melanin biosynthetic process] which results in increased abundance of Melanins], in Cell Line, Tumor (PMID 38164184)
- Colforsin results in increased positive regulation of progesterone secretion, in Cell Line, Tumor (PMID 26745512)
- monobutyl phthalate promotes the reaction [Colforsin results in increased positive regulation of progesterone secretion], in Cell Line, Tumor (PMID 26745512)
- RELA affects the reaction [[monobutyl phthalate co-treated with Colforsin] results in increased positive regulation of progesterone secretion], in Cell Line, Tumor (PMID 26745512)
- VIM affects the reaction [[monobutyl phthalate co-treated with Colforsin] results in increased positive regulation of progesterone secretion], in Cell Line, Tumor (PMID 26745512)
- Colforsin results in increased positive regulation of steroid biosynthetic process, in Leydig Cells, Cell Line (PMID 29560447)
- [Colforsin results in increased positive regulation of steroid biosynthetic process] which results in increased chemical synthesis of Androstenedione, in Leydig Cells, Cell Line (PMID 29560447)
- [Colforsin results in increased positive regulation of steroid biosynthetic process] which results in increased chemical synthesis of Androsterone, in Leydig Cells, Cell Line (PMID 29560447)
- [Colforsin results in increased positive regulation of steroid biosynthetic process] which results in increased chemical synthesis of Progesterone, in Leydig Cells, Cell Line (PMID 29560447)
- Atrazine inhibits the reaction [Colforsin results in increased positive regulation of testosterone secretion], in Leydig Cells, Cell Line (PMID 26377646)
- Colforsin results in increased positive regulation of testosterone secretion, in Leydig Cells, Cell Line (PMID 26377646)
- Colforsin results in increased progesterone secretion, in Testis, Leydig Cells, Cell Line, Tumor (PMID 31132478)
- decabromobiphenyl ether inhibits the reaction [Colforsin results in increased progesterone secretion], in Testis, Leydig Cells, Cell Line, Tumor (PMID 31132478)
- Colforsin promotes the reaction [CREM gene mutant form results in increased regulation of DNA-binding transcription factor activity], in Muscle, Smooth, Vascular, Cells, Cultured (PMID 25425331)
- Colforsin results in decreased regulation of membrane potential, in Oviducts, Muscle, Smooth (PMID 21615388)
- [1-Methyl-3-isobutylxanthine co-treated with Colforsin] inhibits the reaction [Nicotine results in increased transepithelial transport], in Trachea, Epithelium (PMID 21852683)
- [1-Methyl-3-isobutylxanthine co-treated with Colforsin] inhibits the reaction [[Nicotine results in increased transepithelial transport] which results in increased transport of Chlorides], in Trachea, Epithelium (PMID 21852683)
- [1-Methyl-3-isobutylxanthine co-treated with Colforsin] inhibits the reaction [[Nicotine results in increased transepithelial transport] which results in increased transport of Potassium], in Trachea, Epithelium (PMID 21852683)
